MNXR148625: N-Formyl-L-methionylaminoacyl-tRNA amidohydrolase

Reaction: formate (MNXM39) + L-Methionylaminoacyl-tRNA (MNXM732056) = N-Formyl-L-methionylaminoacyl-tRNA (MNXM729185) + H2O (WATER)
Not balanced or not checked.
EC numbers: 3.5.1.27 (Deleted entry)

The same reaction in each source database:
- ModelSEED rxn06631 (N-Formyl-L-methionylaminoacyl-tRNA amidohydrolase; R04268): H2O + N-Formyl-L-methionylaminoacyl-tRNA = Formate + L-Methionylaminoacyl-tRNA
